Ortholog: cytosolic carboxypeptidase protein 2/3
KEGG ortholog K23437
Symbol: AGBL2_3, CCP2_3
EC: 3.4.17.-

## Functional classification
KEGG Orthology (KO) > Brite Hierarchies > Protein families: metabolism > Peptidases and inhibitors
Peptidases and inhibitors > Metallo peptidases > Family M14: carboxypeptidase A family

## Genes in model organisms
Homo sapiens (human): AGBL3, AGBL2
Mus musculus (house mouse): Agbl2, Agbl3
Drosophila melanogaster (fruit fly): Nna1
Rattus norvegicus (rat): Agbl2, Agbl3
Danio rerio (zebrafish): agbl2

## References
Kalinina E et al. A novel subfamily of mouse cytosolic carboxypeptidases. FASEB J 21:836-50 (2007) doi:10.1096/fj.06-7329com
